Organism: Pseudomonas aeruginosa PAO1
Location: Cytoplasmic

Protein: hypothetical protein (putative pseudogene) (PA2451)